Dermatan 6'-sulfate (cpd14488) in ModelSEED biochemistry

formula C14H19NO14R2S, charge -2, mass 461.0

Synonyms: dermatan-6'-sulfate

KEGG C15558

Formed in:
- 3-phosphoadenylylsulfate + 2 H+ + Dermatan <=> Adenosine 3-5-bisphosphate + Dermatan 6'-sulfate (rxn07228, EC 2.8.2.33)
- 3-phosphoadenylylsulfate + Dermatan <=> Adenosine 3-5-bisphosphate + H+ + Dermatan 6'-sulfate (rxn39803)